MNXR165879: phosphatidylcholine--retinol O-acyltransferase

Reaction: apo--[retinol-binding protein] (MNXM1090890) + a 2-acyl-sn-glycero-3-phosphocholine (MNXM1108087) + an all-trans-retinyl ester (MNXM728433) = all-trans-retinol--[retinol-binding protein] (MNXM1090891) + a 1,2-diacyl-sn-glycero-3-phosphocholine (MNXM1364390)
Not balanced or not checked.
Compounds:
- apo--[retinol-binding protein] (MNXM1090890; rheaG:14426)
- a 2-acyl-sn-glycero-3-phosphocholine (MNXM1108087; chebi:57875), C9H19NO7P*, charge 0, SMILES [*]C(=O)O[C@H](CO)COP(=O)([O-])OCC[N+](C)(C)C
- an all-trans-retinyl ester (MNXM728433; chebi:63410), C21H29O2*, charge 0, SMILES [*]C(=O)OC/C=C(C)/C=C/C=C(C)/C=C/C1=C(C)CCCC1(C)C
- all-trans-retinol--[retinol-binding protein] (MNXM1090891; rheaG:14428)
- a 1,2-diacyl-sn-glycero-3-phosphocholine (MNXM1364390; chebi:57643), C10H18NO8P*2, charge 0, SMILES [*]C(=O)OC[C@H](COP(=O)([O-])OCC[N+](C)(C)C)OC([*])=O
EC numbers: 2.3.1.135 (phosphatidylcholine--retinol O-acyltransferase)

The same reaction in each source database:
- Rhea 17469: all-trans-retinol--[retinol-binding protein] + a 1,2-diacyl-sn-glycero-3-phosphocholine = apo--[retinol-binding protein] + an all-trans-retinyl ester + a 2-acyl-sn-glycero-3-phosphocholine
